Type: chemical
Organism: Homo sapiens

Targets:
[this chemical] represses the expression of PLOD1 by chemical inhibition. PMID 30481795

Regulator: minoxidil
Identifier: CHEBI:6942